EC 2.7.8.41, cardiolipin synthase (CMP-forming) (SABIO-RK enzyme)
Class: Transferases > Transferring phosphorous-containing groups > Transferases for other substituted phosphate groups

Reactions measured:
- CDP-1,2-diacylglycerol + Phosphatidylglycerol <-> CMP + Cardiolipin